Text mining of the figure suggests these Homo sapiens genes: SPACA9, SPG21, MPO, NOS2, ISYNA1, PTGS2, TNF, IL1A, IL1B, CHUK, IKBKB, IKBKG, IKBKE, TBK1, IL10, NFKB1

Caption: Schematic illustration of the proposed anti-inflammatory mechanism of the ointment base for Ya-Samarn-Phlae tulle-gras dressings (YaSP) in carrageenan-induced paw edema in rats. Carrageenan induces inflammation by activating the NF-κB signaling pathway, which triggers the production of inflammatory mediators (TNF-α, IL-1β, iNOS, COX-2). Additionally, activated mast cells release histamine, leading to vascular changes and leukocyte recruitment. Leukocytes contribute to inflammation by releasing MPO, nitric oxide, and reactive oxygen species, resulting in lipid peroxidation (increased MDA) and prostaglandin E2 (PGE2) production. Treatment with YaSP effectively suppresses inflammation by inhibiting critical inflammatory enzymes and mediators (MPO, NO, MDA, PGE2, iNOS, COX-2, TNF-α, IL-1β)
Paper: Mechanisms underlying the wound healing and tissue regeneration properties of a novel gauze dressing impregnated with traditional herbal medicine (Ya-Samarn-Phlae) in type 2 diabetic Goto-Kakizaki (GK) rats. Sineenart Sanpinit, et al. Front Pharmacol. 2025;16(NA). PMC12015241, F4
Pathway figure: The proposed anti-inflammatory mechanism of the ointment base for Ya-Samarn-Phlae tulle-gras dressings (YaSP) in carrageenan-induced paw edema in rats
